Compound: meso-2,6-Diaminoheptanedioate
KEGG compound C00680
Also called: meso-2,6-Diaminopimelate; meso-2,6-Diaminopimelic acid; meso-Diaminoheptanedioate

Properties
- Formula: C7H14N2O4
- Exact mass: 190.0954
- Mol weight: 190.20

Reactions
- meso-2,6-Diaminoheptanedioate <=> L-Lysine + CO2 (R00451, EC 4.1.1.20)
- LL-2,6-Diaminoheptanedioate <=> meso-2,6-Diaminoheptanedioate (R02735, EC 5.1.1.7)
- meso-2,6-Diaminoheptanedioate + NADP+ + H2O <=> L-2-Amino-6-oxoheptanedioate + Ammonia + NADPH + H+ (R02755, EC 1.4.1.16)
- ATP + UDP-N-acetylmuramoyl-L-alanyl-D-glutamate + meso-2,6-Diaminoheptanedioate <=> ADP + Orthophosphate + UDP-N-acetylmuramoyl-L-alanyl-gamma-D-glutamyl-meso-2,6-diaminopimelate (R02788, EC 6.3.2.13)

Pathways
- Lysine biosynthesis (map00300)
- D-Amino acid metabolism (map00470)
- Metabolic pathways (map01100)
- Biosynthesis of secondary metabolites (map01110)
- Microbial metabolism in diverse environments (map01120)
- Biosynthesis of amino acids (map01230)

Modules
- Lysine biosynthesis, succinyl-DAP pathway, aspartate => lysine (M00016)
- Lysine biosynthesis, acetyl-DAP pathway, aspartate => lysine (M00525)
- Lysine biosynthesis, DAP dehydrogenase pathway, aspartate => lysine (M00526)
- Lysine biosynthesis, DAP aminotransferase pathway, aspartate => lysine (M00527)

Cross-references
- PubChem: 3949
- ChEBI: 16488 30308
- KNApSAcK: C00007595
- PDB-CCD: 6CL[PDBj] API[PDBj]
- J-GLOBAL: J407.120D
